Organism: Streptococcus thermophilus (strain CNRZ 1066)

Sub-pathway: D-ribose 5-phosphate from D-ribulose 5-phosphate (non-oxidative stage)
Step 1 of 1: Ribose-5-phosphate isomerase A, gene rpiA (str1121), UniProt Q5LZM5, EC 5.3.1.6
  aldehydo-D-ribose 5-phosphate = D-ribulose 5-phosphate [RHEA:14657]
  Function: Catalyzes the reversible conversion of ribose-5-phosphate to ribulose 5-phosphate.
  Evidence for the pathway: by sequence model

Pathway: pentose phosphate pathway (carbohydrate degradation) in Streptococcus thermophilus (strain CNRZ 1066).
